# Polyethylene glycol treated human normal immunoglobulin
KEGG drug D08783
Also called: Venoglobulin-IH (TN)

Efficacy:
Replenisher (gamma-globulin)

Classification:
Anatomical Therapeutic Chemical (ATC) classification > J ANTIINFECTIVES FOR SYSTEMIC USE > J06 IMMUNE SERA AND IMMUNOGLOBULINS > J06B IMMUNOGLOBULINS > J06BA Immunoglobulins, normal human > J06BA02 Immunoglobulins, normal human, for intravascular adm.
Therapeutic category of drugs in Japan > 6  Agents against pathologic organisms and parasites > 63  Biological preparations > 634  Human blood preparations > 6343  Plasma preparations

Comment:
Therapeutic category: 6343
ATC code: J06BA02
Product: D08783<JP>

Cross-references:
PubChem: 96025466
